A KEGG ortholog group

## Functional classification
KEGG Orthology (KO) > Not Included in Pathway or Brite > Unclassified: metabolism > Enzymes with EC numbers

Name of this ortholog: N-acetylglucosamine malate deacetylase 1
KEGG ortholog K01463
Symbol: bshB1
EC: 3.5.1.-

## Genes in model organisms
Bacillus subtilis subsp. subtilis 168: ypjG

## Cross-references
COG: COG2120

## References
Gaballa A et al. Biosynthesis and functions of bacillithiol, a major low-molecular-weight thiol in Bacilli. Proc Natl Acad Sci U S A 107:6482-6 (2010) doi:10.1073/pnas.1000928107
Fang Z et al. Cross-functionalities of Bacillus deacetylases involved in bacillithiol biosynthesis and bacillithiol-S-conjugate detoxification pathways. Biochem J 454:239-47 (2013) doi:10.1042/BJ20130415
